Type: protein
Organism: Homo sapiens

Targets:
- [this protein] is a component of MBD2/NuRD complex (complex). PMID 27098840
- [this protein] is a component of MBD3/NuRD complex (complex). PMID 27098840

Regulator: GATAD2A
Identifier: Q86YP4
Protein name: Transcriptional repressor p66-alpha